Organism: Homo sapiens

Regulation collected from pathway and interaction resources:
- ATG7 (Ubiquitin-like modifier-activating enzyme ATG7) activates [this gene product] [ARN, AlzPathway, HINT, HPRD, InnateDB, KEGG, Lit-BM-17, SIGNOR, SPIKE; PMID 11096062, 20562859, 15197469, 11890701, 12482611, 28253953, 18704115, 11100732, 11265251, 9759731]
- ATG10 (Ubiquitin-like-conjugating enzyme ATG10) activates [this gene product] [HINT, HPRD, InnateDB, IntAct, KEGG, SIGNOR, SPIKE; PMID 17353931, 33961781, 12482611, 16963840, 18704115, 10508157, 11265251, 17145710]
- PTK2 (Focal adhesion kinase 1) acts on [this gene product] [HPRD, PhosphoPoint, SPIKE; PMID 16189514]
- WDFY3 (WD repeat and FYVE domain-containing protein 3) activates [this gene product] [InnateDB, SPIKE; PMID 20417604]
- Signalling regulators without a cited paper, each activates [this gene product]: NOD2 [KEGG]
- FOXP3 (Forkhead box protein P3) regulates transcription of [this gene product] [HTRIdb; PMID 20554955]
- GLI1 (Transcription activator GLI1) represses transcription of [this gene product] [TFactS; PMID 19095649]
- hsa-miR-23b-3p targets the mRNA of [this gene product] [miRTarBase, ncRDeathDB; PMID 23916944, 25996293, 24145177]
- hsa-miR-23b-5p targets the mRNA of [this gene product] [ncRDeathDB; PMID 23916944, 24145177]
- hsa-miR-630 targets the mRNA of [this gene product] [miRDeathDB, ncRDeathDB; PMID 22356768, 22902544]
- hsa-let-7b* targets the mRNA of [this gene product] [miRTarBase; PMID 33208444]
- hsa-miR-106a targets the mRNA of [this gene product] [ncRDeathDB; PMID 23899543]
- hsa-miR-106a-3p targets the mRNA of [this gene product] [ncRDeathDB; PMID 23899543]
- hsa-miR-106b targets the mRNA of [this gene product] [ncRDeathDB; PMID 23899543]
- hsa-miR-106b-3p targets the mRNA of [this gene product] [ncRDeathDB; PMID 23899543]
- hsa-miR-181a-2-3p targets the mRNA of [this gene product] [ncRDeathDB; PMID 22356768]
- hsa-miR-181a-5p targets the mRNA of [this gene product] [ncRDeathDB; PMID 22356768]
- hsa-miR-182* targets the mRNA of [this gene product] [ncRDeathDB; PMID 24871856]
- hsa-miR-182-5p targets the mRNA of [this gene product] [ncRDeathDB; PMID 24871856]
- hsa-miR-20;hsa-miR-20a targets the mRNA of [this gene product] [ncRDeathDB; PMID 25485521]
- hsa-miR-20a-3p targets the mRNA of [this gene product] [ncRDeathDB; PMID 25485521]
- hsa-miR-213;hsa-miR-181a* targets the mRNA of [this gene product] [ncRDeathDB; PMID 22356768]
- hsa-miR-2355-3p targets the mRNA of [this gene product] [miRTarBase; PMID 27630106]
- hsa-miR-30a-3p targets the mRNA of [this gene product] [miRTarBase; PMID 32420171]
- hsa-miR-30b* targets the mRNA of [this gene product] [ncRDeathDB; PMID 22647547]
- hsa-miR-30b-5p targets the mRNA of [this gene product] [miRTarBase, ncRDeathDB; PMID 22647547]
- hsa-miR-30d-3p targets the mRNA of [this gene product] [ncRDeathDB; PMID 23274497]
- hsa-miR-30d-5p targets the mRNA of [this gene product] [miRTarBase, ncRDeathDB; PMID 23274497]
- hsa-miR-30e-5p;hsa-miR-30e targets the mRNA of [this gene product] [miRTarBase; PMID 32688283]
- hsa-miR-3653-5p targets the mRNA of [this gene product] [miRTarBase; PMID 37464439]
- hsa-miR-374a-3p targets the mRNA of [this gene product] [ncRDeathDB; PMID 22356768]
- hsa-miR-374a-5p targets the mRNA of [this gene product] [ncRDeathDB; PMID 22356768]
- hsa-miR-519a-3p targets the mRNA of [this gene product] [ncRDeathDB; PMID 22356768]
- hsa-miR-519a-5p targets the mRNA of [this gene product] [ncRDeathDB; PMID 22356768]
- hsa-miR-520d-3p targets the mRNA of [this gene product] [miRTarBase; PMID 33389611]
- Binding partners, no direction known: ATG16L1 [HINT, InnateDB, IntAct, KEGG, SPIKE; PMID 17353931, 20562859, 29634390, 30778222, 33961781, 35271311, 20639872, 17145710]; ATG3 [BioGRID, DIP, HINT, HPRD, HuRI, InnateDB, IntAct, SPIKE; PMID 20723759, 23202584, 12207896, 17353931, 20562859, 24186333, 24191030, 30778222, 33961781, 35271311, 11825910, 32296183, 17145710]; FOXO6 [KEGG]; IFIH1 [DIP, InnateDB; PMID 17709747]; KRTAP4-12 [HPRD, SPIKE; PMID 16189514, 16713569]; MAP1B [SPIKE; PMID 20562859]; MAVS [DIP, InnateDB, Wang; PMID 17709747]; MDFI [HPRD, SPIKE; PMID 16189514, 16713569]; PLSCR1 [HPRD, SPIKE; PMID 16189514, 16713569]; RB1CC1 [HINT, SPIKE; PMID 17353931, 35271311, 17145710]; RIGI [DIP, InnateDB, Wang; PMID 17709747]; TECPR1 [HINT, InnateDB; PMID 20562859, 35271311, 21575909]

Intercellular roles and location: intracellular
SIGNOR pathways: Autophagy

Target: ATG12
Identifier: O94817
Protein name: Ubiquitin-like protein ATG12